Relations of Homo sapiens HSPB8 in PhosphoSitePlus, through Pathway Commons

HSPB8 has its phosphorylation controlled by MAPK3 [PMID 11342557, 18212344, 18220336, 18298377, 18669648, 19276368 and 11 more]; PRKACA [PMID 18298377, 21712546, 22673903, 27251275].